Reaction: 2 H+ + L-Tryptophan + 2 NADPH + 2 O2 <-> 3 H2O + 2 NADP+ + CO2 + Indole-3-acetaldoxime (SABIO-RK)
Pathways: 2-Oxocarboxylic acid metabolism; Biosynthesis of secondary metabolites; Glucosinolate biosynthesis; Metabolic pathways; Tryptophan metabolism
KEGG Reaction: R08160
MetaNetX Reaction: MNXR131931
Rhea Reaction: 33280
MetaCyc Reaction: RXN-1402

Arabidopsis thaliana: tryptophan N-monooxygenase (EC 1.14.14.156).
  - O2 + L-Tryptophan + H+ + NADPH => Indole-3-acetaldoxime + H2O + NADP+ + CO2; recombinant; pH 7.9, 34 °C; Km(L-Tryptophan) 2.1e-05 M, Vmax 7.78, concentration(NADPH) 0.0036 M, concentration(Reduced glutathione) 0.0027 M
Sinapis alba: Acting on paired donors with incorporation of molecular oxygen (EC 1.14), CYP79B1 (O81345). Source: CYP79B1 from Sinapis alba converts tryptophan to indole-3-acetaldoxime (PMID 12464264).
  - NADPH + L-Tryptophan + H+ + O2 => H2O + NADP+ + Indole-3-acetaldoxime + CO2; recombinant; pH 7.6, 30 °C; concentration(L-Tryptophan) 2e-05 to 0.00025 M, Km(L-Tryptophan) 2.9e-05 ± 2e-06 M, Vmax 1.014e-08 ± 1.944e-10 M s^-1, concentration(NADPH) 0.004 M